Signal-transduction pathways for actin assembly
Anthrax lethal toxin paralyzes actin-based motility by blocking Hsp27 phosphorylation. Russell L During, et al. EMBO J. 2007 May 2;26(9):2240-2250. PMC1864983, F6

Schematic diagrams showing the basic components of the signal-transduction pathways for actin assembly, and showing the phosphorylation cycle for the shuttling of actin monomers by Hsp27 to regions of new actin assembly. (A) The signal-transduction pathways that allow FMLP receptor binding to activate the uncapping of actin filaments, Arp2/3 nucleation and the release of actin monomers by Hsp27. The first two pathways on the left-hand side have been emphasized. All three pathways are initiated by the heterotrimeric G-protein complex linked to the FMLP receptor. The far left pathway involves phosphoinositide kinases that generate PtdIns (4,5) and PtdIns (3,4,5) that inactivate the barbed end capping proteins gelsolin and CapZ, resulting in free barbed ends. The middle pathway is less well understood, but results in the activation of the GTPase Cdc 42, which in turn activates N-WASP, which binds to and activates Arp2/3 to nucleate the formation of new actin filaments. The far right pathway involves the activation of MAP kinase kinase kinases (MKKKs) to phosphorylate MAP kinase kinases including MAP kinase kinases 3 and 6 (MEK 3/6). These proteins then phosphorylate p38 MAP kinase that phosphorylates and activates MAPKAP kinase 2/3 to phosphorylate Hsp27 causing the release of sequestered actin monomers. LT cleaves the amino-terminus of MEK 3/6, preventing downstream phosphorylation of Hsp27. (B) Model of how Hsp27 phosphorylation and dephosphorylation could serve to shuttle actin monomers to sites of new actin filament assembly. LT blocks MEK 3/6 function and prevents Hsp27 phosphorylation. See text for details.
